Drug: Pridinol hydrochloride
KEGG drug D08419

Properties:
  Formula: C20H25NO. HCl
  Exact mass: 331.1703
  Mol weight: 331.88

Efficacy:
  Antiparkinsonian, Muscarinic acetylcholine receptor antagonist

Pathways of the targets:
  Neuroactive ligand-receptor interaction (hsa04080)
  Cholinergic synapse (hsa04725)

Interactions:
  Drug interaction

Class:
  Musculo-skeletal system agent
  DG02029  Muscle relaxant
  DG01974  Centrally acting muscle relaxant

Classification:
  Anatomical Therapeutic Chemical (ATC) classification > M MUSCULO-SKELETAL SYSTEM > M03 MUSCLE RELAXANTS > M03B MUSCLE RELAXANTS, CENTRALLY ACTING AGENTS > M03BX Other centrally acting agents > M03BX03 Pridinol
  Drug groups > Musculo-skeletal system agent > DG02029  Muscle relaxant > DG01974  Centrally acting muscle relaxant > DG00774  Pridinol
  Target-based classification of drugs > G Protein-coupled receptors > Rhodopsin family > Acetylcholine (muscarinic) > CHRM

Comment:
  ATC code: M03BX03
  Chemical structure group: DG00774
  Product (DG00774): D02064<JP>

Cross-references:
  CAS: 968-58-1
  PubChem: 96025105
  LigandBox: D08419
  J-GLOBAL: J300.659J
